Relations of Homo sapiens TLCD2 in Comparative Toxicogenomics Database, through Pathway Commons

TLCD2 is affected by 4,4'-sulfonyldiphenol [PMID 31601247]; Arsenic Trioxide [PMID 26705709]; Copper [PMID 20971185]; N(alpha)-methyl-L-tryptophan [PMID 31054353]; Resveratrol [PMID 23557933]; benzo[a]pyrene [PMID 22228805, 25908611, 32234424]; cadmium atom [PMID 35301059]; entinostat [PMID 27188386]; methylarsonous acid [PMID 23487506]; methylmercury chloride [PMID 28001369]; sodium arsenite [PMID 34032870]; sunitinib [PMID 31533062]; valproic acid [PMID 17292431, 23179753, 25979313].